MNXR156716: Exchange of AspGluTrp

Reaction: Aspartyl-Glutamyl-Tryptophan (MNXM744650) [side 1] = Aspartyl-Glutamyl-Tryptophan (MNXM744650) [side 2]
Mass and charge balanced. Transport between compartments.
Compounds:
- Aspartyl-Glutamyl-Tryptophan (MNXM744650; biggM:aspglutrp), C20H22N4O8, charge -2, SMILES N[C@H](CC(=O)[O-])C(=O)N[C@@H](CCC(=O)[O-])C(=O)N[C@H](CC1=CNC2=C1C=CC=C2)C(=O)O

The same reaction in each source database:
- BiGG EX_aspglutrp_e (Exchange of AspGluTrp): Aspartyl-Glutamyl-Tryptophan [model boundary] = Aspartyl-Glutamyl-Tryptophan [extracellular]
